iKS1317 (BioModels BIOMD0000001087): Glutathione metabolism
Organism: an unnamed organism
10 reactions and 17 genes.
The model assigns no subsystems; reactions are grouped by the KEGG pathway of their KEGG reaction, so a group may be only a fragment of its pathway.

- 1,5-Diaminopentane + S-Adenosylmethioninamine -> 5-Methylthioadenosine + H+ + N-3-aminopropyl-1,5-diaminopentane in the cytoplasm. aminopropylcadaverine synthase (EC 2.5.1.16), encoded by SCH10.33c [SCO3655] or SCC24.26c [SCO2455].
- H+ + Ornithine -> CO2 + Putrescine in the cytoplasm. Ornithine Decarboxylase (EC 4.1.1.17), encoded by SC1C3.23 [SCO6035].
- S-Adenosylmethioninamine + Putrescine -> 5-Methylthioadenosine + H+ + Spermidine in the cytoplasm. spermidine synthase (EC 2.5.1.16), encoded by SCH10.33c [SCO3655] or SCC24.26c [SCO2455].
- S-Adenosylmethioninamine + Spermidine -> 5-Methylthioadenosine + H+ + Spermine in the cytoplasm. spermine synthase (EC 2.5.1.16), encoded by SCH10.33c [SCO3655] or SCC24.26c [SCO2455].
- Isocitrate + NADP+ <-> 2-Oxoglutarate + CO2 + NADPH in the cytoplasm. isocitrate dehydrogenase (NADP) (EC 1.1.1.42), encoded by SCO7000.
- Reduced glutathione + H2O -> Cys-Gly + L-Glutamate in the cytoplasm. glutathione hydralase (EC 3.4.19.13), encoded by SC7H1.15 [SCO5945] or SC3C8.26 [SCO6407] or SC9B5.11 [SCO6444].
- Cys-Gly + H2O -> L-Cysteine + Glycine in the cytoplasm. alanyl aminopeptidase (cys-gly) (EC 3.4.11.1, 3.4.11.2), encoded by SCO2179 or SC7H2.32c [SCO2018] or SC8E4A.05 [SCO2635] or SCO2643.
- 6-Phospho-D-gluconate + NADP+ <-> CO2 + NADPH + D-Ribulose 5-phosphate in the cytoplasm. phosphogluconate dehydrogenase (NADP) (EC 1.1.1.44), encoded by SCO0975 or SCH18.14c [SCO3877] or SC5A7.08c [SCO6658].
- 2 Reduced glutathione + Hydrogen peroxide -> Oxidized glutathione + 2 H2O in the cytoplasm. glutathione peridoxase (EC 1.11.1.9), encoded by SCD6.22c [SCO4444].
- beta-D-glucose-6-phosphate + NADP+ <-> 6-phospho-D-glucono-1,5-lactone + H+ + NADPH in the cytoplasm. beta-D-glucose-6-phosphate:NADP+ 1-oxoreductase (EC 1.1.1.49), encoded by SCO1937 or SCO6661.

Genes: SCH10.33c, SCC24.26c, SC1C3.23, SCO7000, SC7H1.15, SC3C8.26, SC9B5.11, SCO2179, SC7H2.32c, SC8E4A.05, SCO2643, SCO0975, SCH18.14c, SC5A7.08c, SCD6.22c, SCO1937, SCO6661